MIBiG BGC0000073: halstoctacosanolide A

Organism: Streptomyces halstedii (NCBI taxon 1944)
Biosynthetic class: PKS
Locus: AB241068.1
Annotation: completeness unknown, quality questionable.

Compounds
halstoctacosanolide A: C48H76O12, 844.5337 Da; SMILES CCC(O)C(C)C(O)CC(O)C(O)\C=C(/C)CC(C)C1CC(O)C(C)\C=C\C=C\CC(C)C(=O)CC2CCC(C)C(O)(C\C=C(\C)/C=C(C)/C(O)C(=O)\C=C(C)\C(=O)O1)O2; bioactivity: antibacterial; database ids npatlas:NPA016676

Genes, in cluster order
hlsA (BAF02921.1; 4194 aa, + strand): type I polyketide synthase. predicted role: biosynthetic; domain order PKS_KS(Hybrid-KS) - PKS_AT - PKS_PP - PKS_KS(Modular-KS) - PKS_AT - PKS_KR - PKS_PP - PKS_KS(Modular-KS) - PKS_AT - PKS_KR - PKS_PP - PKS_Docking_Cterm
hlsB (BAF02922.1; 7111 aa, + strand): type I polyketide synthase. predicted role: biosynthetic; domain order PKS_Docking_Nterm - PKS_KS(Modular-KS) - PKS_AT - PKS_KR - PKS_PP - PKS_KS(Modular-KS) - PKS_AT - PKS_DH - PKS_KR - ACP - PKS_KS(Modular-KS) - PKS_AT - PKS_DH - PKS_ER - PKS_KR - PKS_PP - PKS_KS(Modular-KS) - PKS_AT - PKS_KR - PKS_PP - PKS_Docking_Cterm
hlsC (BAF02923.1; 5220 aa, + strand): type I polyketide synthase. predicted role: biosynthetic; domain order PKS_Docking_Nterm - PKS_KS(Modular-KS) - PKS_AT - PKS_KR - ACP - PKS_KS(Modular-KS) - PKS_AT - PKS_DH - PKS_KR - PKS_PP - PKS_KS(Modular-KS) - PKS_AT - PKS_DH - PKS_KR - PKS_PP - PKS_Docking_Cterm
hlsD (BAF02924.1; 5322 aa, + strand): type I polyketide synthase. predicted role: biosynthetic; domain order PKS_Docking_Nterm - PKS_KS(Modular-KS) - PKS_AT - PKS_DH - PKS_ER - PKS_KR - PKS_PP - PKS_KS(Modular-KS) - PKS_AT - PKS_KR - PKS_PP - PKS_KS(Modular-KS) - PKS_AT - PKS_KR - ACP
hlsE (BAF02925.1; 3809 aa, + strand): type I polyketide synthase. predicted role: biosynthetic; domain order PKS_KS(Modular-KS) - PKS_AT - PKS_DH - PKS_ER - PKS_KR - PKS_PP - PKS_KS(Modular-KS) - PKS_AT - PKS_KR - PKS_PP - PKS_Docking_Cterm
hlsF (BAF02926.1; 5232 aa, + strand): type I polyketide synthase. predicted role: biosynthetic; domain order PKS_Docking_Nterm - PKS_KS(Modular-KS) - PKS_AT - PKS_DH - PKS_KR - PKS_PP - PKS_KS(Modular-KS) - PKS_AT - PKS_DH - PKS_KR - PKS_PP - PKS_KS(Modular-KS) - PKS_AT - PKS_KR - PKS_PP
hlsG (BAF02927.1; 2099 aa, + strand): type I polyketide synthase. predicted role: biosynthetic; domain order PKS_Docking_Nterm - PKS_KS(Modular-KS) - PKS_AT - PKS_DH - PKS_KR - PKS_PP - Thioesterase
hlsH (BAF02928.1; 404 aa, + strand): cytochrome P450 monooxygenase. predicted role: biosynthetic, additional; domains p450
hlsI (BAF02929.1; 414 aa, + strand): cytochrome P450 monooxygenase. predicted role: biosynthetic, additional; domains p450

References: PMID 16568718